Simvastatin
organism not stated, Comparative Toxicogenomics Database, MeSH D019821

Simvastatin results in increased expression of:
- BAX (PMID 22134829)
- BMP2 (PMID 17721043)
- LRP1 (PMID 19944163)

Simvastatin results in increased expression of protein:
- BECN1, MAP1LC3B (PMID 23817226)
- BCL2 (PMID 20369390)

Simvastatin results in decreased expression of:
- AGER (PMID 19944163)
- BCL2 (PMID 22134829)

Simvastatin affects the localization of protein:
- HMGCR, SLCO1B1 (PMID 22216116)

Simvastatin results in decreased expression of alternative form:
- APP (PMID 19944163)

Simvastatin results in increased expression of mRNA:
- BCL2 (PMID 20369390)

Simvastatin results in decreased activity of protein:
- HMGCR (PMID 10519734)

Simvastatin binds to protein:
- ITGAL (PMID 16828882)

Simvastatin results in decreased expression of protein:
- MKI67 (PMID 10856525)

Simvastatin results in increased activity of protein:
- MTOR (PMID 23817226)

Simvastatin results in decreased prenylation of protein:
- RHOA (PMID 18660453)

Interactions in context:
- ABCB1 results in increased transport of Simvastatin (PMID 19802823)
- CYP3A4 protein results in increased metabolism of Simvastatin (PMID 11281188, 12243603, 16537817)
- CYP3A4 results in increased metabolism of Simvastatin (PMID 16159992, 19802823)
- Phosphatidic Acids inhibits the reaction [Simvastatin results in increased activity of MTOR protein] (PMID 23817226)
- Simvastatin inhibits the reaction [Guanidine promotes the reaction [SOD1 protein mutant form binds to SOD1 protein mutant form]] (PMID 27556028)

Effects on cell and tissue processes:
- Phosphatidic Acids inhibits the reaction [Simvastatin results in increased autophagosome assembly], in Coronary Vessels, Muscle Cells, Cells, Cultured (PMID 23817226)
- Simvastatin results in increased autophagosome assembly, in Coronary Vessels, Muscle Cells, Cells, Cultured (PMID 23817226)
- 3-methyladenine inhibits the reaction [Simvastatin results in increased autophagosome maturation], in Coronary Vessels, Muscle Cells, Cells, Cultured (PMID 23817226)
- ATG7 mutant form inhibits the reaction [Simvastatin results in increased autophagosome maturation], in Coronary Vessels, Muscle Cells, Cells, Cultured (PMID 23817226)
- Simvastatin results in increased autophagosome maturation, in Coronary Vessels, Muscle Cells, Cells, Cultured (PMID 23817226)
- Simvastatin results in decreased cell cycle, in Muscle, Smooth, Vascular, Cells, Cultured (PMID 10856525)
- Simvastatin results in decreased cell death, in Muscle, Smooth, Vascular, Cells, Cultured (PMID 10856525)
- 3-methyladenine inhibits the reaction [Simvastatin results in decreased cell population proliferation], in Coronary Vessels, Muscle Cells, Cells, Cultured (PMID 23817226)
- ATG7 mutant form inhibits the reaction [Simvastatin results in decreased cell population proliferation], in Coronary Vessels, Muscle Cells, Cells, Cultured (PMID 23817226)
- Simvastatin results in decreased cell population proliferation, in Muscle, Smooth, Vascular, Cells, Cultured (PMID 10856525)
- Simvastatin results in decreased cell population proliferation, in Coronary Vessels, Muscle Cells, Cells, Cultured (PMID 23817226)
- Simvastatin results in decreased membrane lipid catabolic process (PMID 20640529)
- Simvastatin inhibits the reaction [Guanidine promotes the reaction [[SOD1 protein mutant form binds to SOD1 protein mutant form] which results in increased protein homooligomerization]] (PMID 27556028)
- Simvastatin results in decreased response to oxidative stress (PMID 20640529)
